Data on one enzyme class from the literature (BRENDA)
Reaction: methanesulfonate + FMNH2 + O2 = formaldehyde + FMN + sulfite + H2O
Substrates and products in Pseudomonas aeruginosa: ethanesulfonate + FMNH2 + O2 -> acetaldehyde + FMN + sulfite + H2O (27% of the activity with methanesulfonate) [Kertesz 1999]; isethionate + FMNH2 + O2 -> hydroxyacetaldehyde + FMN + sulfite + H2O (19% of the activity with methanesulfonate) [Kertesz 1999]; methanesulfonate + FMNH2 + O2 -> formaldehyde + FMN + sulfite + H2O [Kertesz 1999]; morpholinepropanesulfonic acid + FMNH2 + O2 -> 3-(morpholin-4-yl)propanal + FMN + sulfite + H2O (17% of the activity with methanesulfonate) [Kertesz 1999]; pentanesulfonate + FMNH2 + O2 -> pentanal + FMN + sulfite + H2O (13% of the activity with methanesulfonate) [Kertesz 1999]; piperazine-N,N'-bis(2-ethanesulfonic acid) + 2 FMNH2 + 2 O2 -> 2,2'-piperazine-1,4-diyldiacetaldehyde + 2 FMN + 2 sulfite + 2 H2O (31% of the activity with methanesulfonate) [Kertesz 1999]
Function in Pseudomonas aeruginosa: physiological function (the MsuD protein catalyzes the desulfonation of alkanesulfonates, requiring oxygen and FMNH2 for the reaction, and shows highest activity with methanesulfonate. NADH-dependent flavin mononucleotide reductase MsuE provides reduced FMN for the MsuD enzyme. Putative monooxygenase MsuC is involved but not essential in the desulfonation process) [Kertesz 1999]
Expression in Pseudomonas aeruginosa: down-regulated (expression of the msu operon is repressed in the presence of sulfate, sulfite, sulfide, or cysteine) [Kertesz 1999]; growth with methanesulfonate requires an intact cysB gene, and the msu operon is part of the cys regulon [Kertesz 1999]; up-regulated (expression of the msu operon is derepressed during growth with methionine or alkanesulfonates) [Kertesz 1999]
Subunits in Pseudomonas aeruginosa: x * 41600, calculated [Kertesz 1999]
Molecular weight in Pseudomonas aeruginosa: 41600 Da [Kertesz 1999]
pI in Pseudomonas aeruginosa: 6.6 (calculated) [Kertesz 1999]
Cloning in Pseudomonas aeruginosa: expression in Escherichia coli [Kertesz 1999]
Natural substrates and products in Pseudomonas putida: methanesulfonate + FMNH2 + O2 -> formaldehyde + FMN + sulfite + H2O [Endoh 2003]; no substrates: DMSO, dimethyl sulfone [Endoh 2003]; pentanesulfonate + FMNH2 + O2 -> pentanal + FMN + sulfite + H2O [Endoh 2003]
Cofactors in Pseudomonas putida: FMNH2 [Endoh 2003]
Specific activity in Pseudomonas putida: 82900 µmol/min/mg (substrate pentanesulfonate, pH 8.0, 30°C) [Endoh 2003]; 121000 µmol/min/mg (substrate methanesulfonate, pH 8.0, 30°C) [Endoh 2003]
Function in Pseudomonas putida: physiological function (methanesulfonate is a metabolic intermediate of dimethyl sulfide and desulfonated by monooxygenase SsuD. SsuD is essential for desulfonation, but disruption of the SsuD gene does not affect utilization of pentanesulfonate or butanesulfonate) [Endoh 2003]
Substrates and products in Pseudomonas aeruginosa DSM 22644: ethanesulfonate + FMNH2 + O2 -> acetaldehyde + FMN + sulfite + H2O (27% of the activity with methanesulfonate) [Kertesz 1999]; isethionate + FMNH2 + O2 -> hydroxyacetaldehyde + FMN + sulfite + H2O (19% of the activity with methanesulfonate) [Kertesz 1999]; methanesulfonate + FMNH2 + O2 -> formaldehyde + FMN + sulfite + H2O [Kertesz 1999]; morpholinepropanesulfonic acid + FMNH2 + O2 -> 3-(morpholin-4-yl)propanal + FMN + sulfite + H2O (17% of the activity with methanesulfonate) [Kertesz 1999]; pentanesulfonate + FMNH2 + O2 -> pentanal + FMN + sulfite + H2O (13% of the activity with methanesulfonate) [Kertesz 1999]
Natural substrates and products in Pseudomonas putida DS1: methanesulfonate + FMNH2 + O2 -> formaldehyde + FMN + sulfite + H2O [Endoh 2003]; no substrates: DMSO, dimethyl sulfone [Endoh 2003]; pentanesulfonate + FMNH2 + O2 -> pentanal + FMN + sulfite + H2O [Endoh 2003]
Substrates and products in Hyphomicrobium sulfonivorans: methanesulfonate + FMNH2 + O2 -> formaldehyde + FMN + sulfite + H2O [Borodina 2000]

Substrates and products in Hyphomicrobium sulfonivorans S1: methanesulfonate + FMNH2 + O2 -> formaldehyde + FMN + sulfite + H2O [Borodina 2000]

Enzyme: EC 1.14.14.34: methanesulfonate monooxygenase (FMNH2).
Class: Oxidoreductases > Acting on paired donors, with incorporation or reduction of molecular oxygen > With reduced flavin or flavoprotein as one donor, and incorporation of one atom of oxygen into the other donor
Synonyms: msuD, snfG, SsuD
MetaCyc pathways: dimethyl sulfide degradation II (oxidation)
Protein in Pseudomonas aeruginosa: msuD (Q9I1C2) [Kertesz 1999]
Names used in Pseudomonas aeruginosa: msuD [Kertesz 1999]
Protein in Pseudomonas putida: ssuD (O85764) [Endoh 2003]
Names used in Pseudomonas putida: SsuD [Endoh 2003]
Protein in Pseudomonas aeruginosa DSM 22644: msuD (Q9I1C2) [Kertesz 1999]
Protein in Pseudomonas putida DS1: ssuD (O85764) [Endoh 2003]
Protein in Hyphomicrobium sulfonivorans: studied in [Borodina 2000]

References:
[Borodina 2000] Borodina, E.; Kelly, D.; Rainey, F.; Ward-Rainey, N.; Wood, A. Dimethylsulfone as a growth substrate for novel methylotrophic species of Hyphomicrobium and Arthrobacter (2000), Arch. Microbiol., 173, 425-437.
[Endoh 2003] Endoh, T.; Kasuga, K.; Horinouchi, M.; Yoshida, T.; Habe, H.; Nojiri, H.; Omori, T. Characterization and identification of genes essential for dimethyl sulfide utilization in Pseudomonas putida strain DS1 (2003), Appl. Microbiol. Biotechnol., 62, 83-91.
[Kertesz 1999] Kertesz, M.A.; Schmidt-Larbig, K.; Wueest, T. A novel reduced flavin mononucleotide-dependent methanesulfonate sulfonatase encoded by the sulfur-regulated msu operon of Pseudomonas aeruginosa (1999), J. Bacteriol., 181, 1464-1473.